Text mining of the figure suggests these Homo sapiens genes: PIK3R1, PIK3R2, ARHGEF7, CBFA2T2, PPP1R13B, PPP1R12C, CUX1, SART3, AKT1, AKT2, AKT3, KEAP1, GABPA, NFE2L2, GSK3A, GSK3B

Caption: Modulation of PI3K/AKT/Nrf2/GSK-3β signaling pathways by Avn. PI3K: Phosphatidylinositol-3-kinases (PI3Ks); AKT: Ak strain transforming-Phosphokinase B; GSK3β: Glycogen synthase kinase 3β; Nrf2: Nuclear factor erythroid 2-related factor 2; ARE: Antioxidant response element; Keap1: Kelch-like ECH-associated protein 1; RTK: Receptor tyrosine kinase. Oxidative stress limits the action of PI3K/AKT, and thereby activates GSK3β, thus inhibiting Nrf2 translocation into the nucleus, leading to downregulation of expression of cytoprotective enzymes. Avn-C acts as an electrophile that interacts with Keap, resulting in loss of inhibitory control and translocation of Nrf2 into the nucleus and activating ARE for transcription of the antioxidant enzyme. Avn-C can also activate Nrf2 indirectly by inhibiting GSK3β
Paper: Overview on the Polyphenol Avenanthramide in Oats (Avena sativa Linn.) as Regulators of PI3K Signaling in the Management of Neurodegenerative Diseases. Nitu L. Wankhede, et al. Nutrients. 2023 Sep;15(17). PMC10489942, F2
Pathway figure: PI3K/AKT/Nrf2/GSK-3B signaling pathways by Avn
